Reaction: (-)-tabersonine (MNXM728250) = dehydrosecodine (MNXM748352)
Mass and charge balanced.
Compounds:
- (-)-tabersonine (MNXM728250; chebi:57893), C21H25N2O2, charge 1, SMILES CC[C@]12C=CC[NH+]3CC[C@@]4(C5=CC=CC=C5NC4=C(C(=O)OC)C1)[C@@H]32
- dehydrosecodine (MNXM748352; chebi:146237), C21H25N2O2, charge 1, SMILES C=C(C(=O)OC)C1=C(CC[NH+]2C=C(CC)C=CC2)C2=C(C=CC=C2)N1

The same reaction in each source database:
- MetaCyc: dehydrosecodine => tabersonine
- Rhea: dehydrosecodine = (-)-tabersonine

Names: tabersonine synthase
EC numbers: 5.5.1.38 (tabersonine synthase)
Source identifiers: MetaCyc RXN-19974, Rhea 81307
MetaNetX MNXR164523
